Reaction: H2O + D-Val-Leu-Lys-p-nitroanilide <-> 4-Nitroaniline + D-Val-Leu-Lys (SABIO-RK)

Bos taurus: Serine endopeptidases (EC 3.4.21), PRSS1 (P00760). Source: Characterization of a fibrinogen-clotting enzyme from Trimeresurus stejnegeri venom, and comparative study with other venom proteases (PMID 9604287).
  - H2O + D-Val-Leu-Lys-p-nitroanilide => D-Val-Leu-Lys + 4-Nitroaniline; rate law Michaelis-Menten; pH 7.8; kcat 3.683 s^-1, Km(D-Val-Leu-Lys-p-nitroanilide) 8.5e-05 M, kcat/Km(D-Val-Leu-Lys-p-nitroanilide) 4.367e+04 M^-1 s^-1, concentration(D-Val-Leu-Lys-p-nitroanilide) 2e-06 to 0.004 M
Bos taurus: Serine endopeptidases (EC 3.4.21), PRSS1 (P00760). Source: Characterization of three fibrinogenolytic enzymes from Chinese green tree viper (Trimeresurus stejnegeri) venom (PMID 9637365).
  - D-Val-Leu-Lys-p-nitroanilide + H2O => D-Val-Leu-Lys + 4-Nitroaniline; rate law Michaelis-Menten; pH 7.8; concentration(D-Val-Leu-Lys-p-nitroanilide) 2e-06 to 0.004 M, kcat 3.683 s^-1, Km(D-Val-Leu-Lys-p-nitroanilide) 8.5e-05 M, kcat/Km(D-Val-Leu-Lys-p-nitroanilide) 4.367e+04 M^-1 s^-1
Cerastes cerastes: Serine endopeptidases (EC 3.4.21), Q7SYF1. Source: Molecular cloning and expression of a functional snake venom serine proteinase, with platelet aggregating activity, from the Cerastes cerastes viper (PMID 12962484).
  - H2O + D-Val-Leu-Lys-p-nitroanilide => D-Val-Leu-Lys + 4-Nitroaniline; tissue venom; rate law Michaelis-Menten; pH 7.8; kcat 0.004167 s^-1, Km(D-Val-Leu-Lys-p-nitroanilide) 0.00085 M, concentration(unknown compound) 0.0006 mg/ml, kcat/Km(D-Val-Leu-Lys-p-nitroanilide) 4.833 M^-1 s^-1
  - H2O + D-Val-Leu-Lys-p-nitroanilide => 4-Nitroaniline + D-Val-Leu-Lys; rate law Michaelis-Menten; recombinant; pH 7.8; Km(D-Val-Leu-Lys-p-nitroanilide) 0.000666 M, kcat 0.08333 s^-1, kcat/Km(D-Val-Leu-Lys-p-nitroanilide) 1.25 M^-1 s^-1, concentration(unknown compound) 0.0006 mg/ml
Homo sapiens: plasmin (EC 3.4.21.7). Source: Effect of desialylation on the biological properties of human plasminogen (PMID 1599413).
  - D-Val-Leu-Lys-p-nitroanilide + H2O => D-Val-Leu-Lys + 4-Nitroaniline; tissue plasma
  values for wildtype asialo-Pm, pH 7.4, 37.0 °C: kcat/Km(D-Val-Leu-Lys-p-nitroanilide) 4200 M^-1 s^-1
  values for wildtype native Pm, pH 7.4, 37.0 °C: kcat/Km(D-Val-Leu-Lys-p-nitroanilide) 9550 M^-1 s^-1
Homo sapiens: plasmin (EC 3.4.21.7), PLG (P00747). Source: Inhibition of serine proteinases plasmin, trypsin, subtilisin A, cathepsin G, and elastase by LEKTI: a kinetic analysis (PMID 12667078).
  - H2O + D-Val-Leu-Lys-p-nitroanilide => D-Val-Leu-Lys + 4-Nitroaniline; rate law Michaelis-Menten; pH 7.4, 25 °C; Vmax 6.667e-05 ± 2.5e-06 mol s^-1 g^-1, concentration(D-Val-Leu-Lys-p-nitroanilide) 5e-05 to 0.0004 M, concentration(unknown compound) 1.7e-08 M, Km(D-Val-Leu-Lys-p-nitroanilide) 0.000257 ± 1.9e-05 M
Homo sapiens: plasmin (EC 3.4.21.7), SPINK5 (Q9NQ38), PLG (P00747). Source: Inhibition of serine proteinases plasmin, trypsin, subtilisin A, cathepsin G, and elastase by LEKTI: a kinetic analysis (PMID 12667078).
  - H2O + D-Val-Leu-Lys-p-nitroanilide => 4-Nitroaniline + D-Val-Leu-Lys; inhibited by LEKTI; rate law Noncompetitive inhibition; pH 7.4, 25 °C; Km(D-Val-Leu-Lys-p-nitroanilide) 0.000277 ± 1.9e-05 M, concentration(D-Val-Leu-Lys-p-nitroanilide) 5e-05 to 0.0004 M, Ki(LEKTI) 2.7e-08 ± 5e-09 M, concentration(LEKTI) 3e-08 M, Vmax 3.333e-05 ± 1.167e-06 mol s^-1 g^-1, concentration(unknown compound) 1.7e-08 M
  - H2O + D-Val-Leu-Lys-p-nitroanilide => D-Val-Leu-Lys + 4-Nitroaniline; inhibited by LEKTI; rate law Noncompetitive inhibition; pH 7.4, 25 °C; Vmax 2e-05 ± 1e-06 mol s^-1 g^-1, concentration(unknown compound) 1.7e-08 M, Ki(LEKTI) 2.6e-08 ± 4e-09 M, Km(D-Val-Leu-Lys-p-nitroanilide) 0.000248 ± 2.4e-05 M, concentration(LEKTI) 6e-08 M, concentration(D-Val-Leu-Lys-p-nitroanilide) 5e-05 to 0.0004 M
  - H2O + D-Val-Leu-Lys-p-nitroanilide => D-Val-Leu-Lys + 4-Nitroaniline; inhibited by LEKTI
Lachesis muta muta: Serine endopeptidases (EC 3.4.21), Q27J47. Source: Biochemical characterization and molecular cloning of a plasminogen activator proteinase (LV-PA) from bushmaster snake venom (PMID 17034951).
  - H2O + D-Val-Leu-Lys-p-nitroanilide => D-Val-Leu-Lys + 4-Nitroaniline; tissue venom; rate law Michaelis-Menten; pH 8, 25 °C; kcat/Km(D-Val-Leu-Lys-p-nitroanilide) 640.4 M^-1 s^-1, kcat 0.0839 s^-1, Km(D-Val-Leu-Lys-p-nitroanilide) 0.000131 ± 1.5e-05 M
Ophiophagus hannah: Serine endopeptidases (EC 3.4.21), A8QL56. Source: Characterization of a fibrinogen-clotting enzyme from Trimeresurus stejnegeri venom, and comparative study with other venom proteases (PMID 9604287).
  - H2O + D-Val-Leu-Lys-p-nitroanilide => 4-Nitroaniline + D-Val-Leu-Lys; tissue venom; rate law Michaelis-Menten; pH 7.8; kcat/Km(D-Val-Leu-Lys-p-nitroanilide) 516.7 M^-1 s^-1, Km(D-Val-Leu-Lys-p-nitroanilide) 0.000833 M, concentration(D-Val-Leu-Lys-p-nitroanilide) 2e-06 to 0.004 M, kcat 0.4333 s^-1
Trimeresurus jerdonii: Serine endopeptidases (EC 3.4.21), P0DMU1. Source: Actions of two serine proteases from Trimeresurus jerdonii venom on chromogenic substrates and fibrinogen (PMID 12091097).
  - D-Val-Leu-Lys-p-nitroanilide + H2O => 4-Nitroaniline + D-Val-Leu-Lys; tissue venom; rate law Michaelis-Menten; pH 7.8; Km(D-Val-Leu-Lys-p-nitroanilide) 0.0003992 M, kcat 8 s^-1, kcat/Km(D-Val-Leu-Lys-p-nitroanilide) 2e+04 M^-1 s^-1
Trimeresurus mucrosquamatus: Serine endopeptidases (EC 3.4.21). Source: Characterization of a fibrinogen-clotting enzyme from Trimeresurus stejnegeri venom, and comparative study with other venom proteases (PMID 9604287).
  - H2O + D-Val-Leu-Lys-p-nitroanilide => 4-Nitroaniline + D-Val-Leu-Lys; tissue venom; rate law Michaelis-Menten; pH 7.8; Km(D-Val-Leu-Lys-p-nitroanilide) 0.00154 M, kcat 0.4167 s^-1, kcat/Km(D-Val-Leu-Lys-p-nitroanilide) 266.7 M^-1 s^-1, concentration(D-Val-Leu-Lys-p-nitroanilide) 2e-06 to 0.004 M
Trimeresurus stejnegeri: Serine endopeptidases (EC 3.4.21), Q91516. Source: Characterization of a fibrinogen-clotting enzyme from Trimeresurus stejnegeri venom, and comparative study with other venom proteases (PMID 9604287).
  - H2O + D-Val-Leu-Lys-p-nitroanilide => 4-Nitroaniline + D-Val-Leu-Lys; tissue venom; rate law Michaelis-Menten; pH 7.8; concentration(D-Val-Leu-Lys-p-nitroanilide) 2e-06 to 0.004 M, kcat/Km(D-Val-Leu-Lys-p-nitroanilide) 1.583e+04 M^-1 s^-1, kcat 5.833 s^-1, Km(D-Val-Leu-Lys-p-nitroanilide) 0.00037 M
Trimeresurus stejnegeri: Serine endopeptidases (EC 3.4.21), Q91516. Source: Characterization of three fibrinogenolytic enzymes from Chinese green tree viper (Trimeresurus stejnegeri) venom (PMID 9637365).
  - D-Val-Leu-Lys-p-nitroanilide + H2O => D-Val-Leu-Lys + 4-Nitroaniline; tissue venom; rate law Michaelis-Menten; pH 7.8; Km(D-Val-Leu-Lys-p-nitroanilide) 0.00037 M, kcat/Km(D-Val-Leu-Lys-p-nitroanilide) 1.583e+04 M^-1 s^-1, concentration(D-Val-Leu-Lys-p-nitroanilide) 2e-06 to 0.004 M, kcat 5.833 s^-1